Curated chemical-gene interactions, Comparative Toxicogenomics Database
Organism: Spodoptera frugiperda

Interactions in context:
- ACE-1 protein mutant form results in decreased susceptibility to the compound (PMID 23614047)

Compound: Chlorpyrifos (MeSH D004390)
